Organism: Homo sapiens

Receptors in cell-cell communication lists:
CASR (Extracellular calcium-sensing receptor): listed by MetaLinksDB; metabolite binding; score 309
GPRC6A (G protein-coupled receptor family C group 6 member A): listed by MetaLinksDB; metabolite binding; score 283
GRM1 (Metabotropic glutamate receptor 1): listed by MetaLinksDB; metabolite binding; score 515
GRM2 (Metabotropic glutamate receptor 2): listed by MetaLinksDB; metabolite binding; score 865; score 959
GRM3 (Metabotropic glutamate receptor 3): listed by MetaLinksDB; metabolite binding; score 849; score 928
GRM5 (Metabotropic glutamate receptor 5): listed by MetaLinksDB; metabolite binding; score 817; score 888
GRM6 (Metabotropic glutamate receptor 6): listed by MetaLinksDB; metabolite binding; score 829; score 887
GRM7 (Metabotropic glutamate receptor 7): listed by MetaLinksDB; metabolite binding; score 823; score 873
GRM8 (Metabotropic glutamate receptor 8): listed by MetaLinksDB; metabolite binding; score 824; score 888
TAS1R1 (Taste receptor type 1 member 1): listed by MetaLinksDB; metabolite binding; score 283
TAS1R2 (Taste receptor type 1 member 2): listed by MetaLinksDB; metabolite binding; score 283
TAS1R3 (Taste receptor type 1 member 3): listed by MetaLinksDB; metabolite binding; score 283

Ligand: L-trans-alpha-Amino-2-carboxycyclopropaneacetic acid